L-fucose degradation in Salmonella choleraesuis (strain SC-B67)

Class: Carbohydrate degradation

Sub-pathway: L-lactaldehyde and glycerone phosphate from L-fucose
Step 1 of 3: L-fucose isomerase, gene fucI (SCH_2916), UniProt Q57KE0, EC 5.3.1.25
  L-fucose = L-fuculose [RHEA:17233]
  Cofactors: Mn(2+)
  Location: Cytoplasm
  Function: Converts the aldose L-fucose into the corresponding ketose L-fuculose.
  Evidence for the pathway: by sequence model
